# CDCA7
Organism: Homo sapiens
Identifier: Q9BWT1
Protein name: Cell division cycle-associated protein 7

Regulation collected from pathway and interaction resources:
1. AKT1 (RAC-alpha serine/threonine-protein kinase) inhibits CDCA7 [PhosphoSite, SIGNOR, iPTMnet; PMID 23166294]
2. MYC (Myc proto-oncogene protein) activates CDCA7 [SPIKE, Wang; PMID 17093053]
3. Signalling regulators without a cited paper, each activates CDCA7: MAX [Wang]
4. MYC (Myc proto-oncogene protein) induces transcription of CDCA7 [ExTRI, NTNU.Curated, TRRUST, DoRothEA confidence D; PMID 11598121, 15994934, 16580749]
5. E2F4 (Transcription factor E2F4) induces transcription of CDCA7 [DoRothEA-A, ENCODE-proximal, ExTRI, HTRIdb, NTNU.Curated, PAZAR, TFactS, DoRothEA confidence A; PMID 16580749, 17531812]
6. E2F1 (Transcription factor E2F1) induces transcription of CDCA7 [ARACNe-GTEx, ExTRI, GEREDB, NTNU.Curated, TFactS, TRRUST, DoRothEA confidence A; PMID 16580749]
7. E2F2 (Transcription factor E2F2) induces transcription of CDCA7 [ARACNe-GTEx, ExTRI, NTNU.Curated, TFactS, DoRothEA confidence A; PMID 16580749]
8. FOXP3 (Forkhead box protein P3) regulates transcription of CDCA7 [HTRIdb; PMID 20554955]
9. Phosphorylation at Thr163 by AKT1 [PhosphoSite, SIGNOR; PMID 23166294]
10. Phosphorylation at Thr242 by AKT1 [PhosphoSite]

Intercellular roles and location: intracellular